Source: MetaCyc pathway diagram

Processes:
1. phe => ammonium + trans-cinnamate
   catalysed by: phenylalanine ammonia-lyase; EncP; PAL1; phenylalanine/tyrosine ammonia-lyase
2. ATP + coenzyme A + trans-cinnamate => AMP + (E)-cinnamoyl-CoA + diphosphate
   catalysed by: cinnamate:CoA ligase [peroxisome] (needs or is activated by Mg2+ [peroxisome], K+ [peroxisome]) (inhibited by Cu2+ [peroxisome]); cinnamate:CoA ligase; cinnamate:CoA ligase [peroxisome]; EncH
3. (E)-cinnamoyl-CoA => 4-coumaroyl-CoA
4. 4-coumaroyl-CoA => feruloyl-CoA
5. malonyl-CoA + H+ + feruloyl-CoA => feruloylacetyl-CoA + coenzyme A + CO2
   catalysed by: DCS
6. H2O + 4-coumaroyl-CoA + feruloylacetyl-CoA => demethoxycurcumin + CO2 + 2 coenzyme A
   catalysed by: curcumin synthase
7. H2O + feruloyl-CoA + feruloylacetyl-CoA => 2 coenzyme A + CO2 + curcumin
   catalysed by: curcumin synthase
8. H+ + 4-coumaroyl-CoA + malonyl-CoA => 4-coumaroylacetyl-CoA + CO2 + coenzyme A
   catalysed by: DCS; p-coumaroyl-diketide-CoA synthase
9. feruloyl-CoA + H2O + 4-coumaroylacetyl-CoA => demethoxycurcumin + 2 coenzyme A + CO2
   catalysed by: curcumin synthase
10. 4-coumaroyl-CoA + 4-coumaroylacetyl-CoA + H2O => 2 coenzyme A + CO2 + bisdemethoxycurcumin
   catalysed by: curcumin synthase

The pathway described above is: curcuminoid biosynthesis

Identifier: PWY-6432
